A KEGG ortholog group

## Pathways
  Plant-pathogen interaction (map04626)

## Functional classification
  KEGG Orthology (KO) > Brite Hierarchies > Protein families: genetic information processing > Transcription factors
  Transcription factors > Eukaryotic type > Other transcription factors > WRKY

This ortholog is WRKY transcription factor 1.
KEGG ortholog K18834
Symbol: WRKY1

## Genes in model organisms
  Arabidopsis thaliana (thale cress): ZAP1

## References
  de Pater S et al. Characterization of a zinc-dependent transcriptional activator from Arabidopsis. Nucleic Acids Res 24:4624-31 (1996) PMID:8972846
